HERPUD1 (Homo sapiens): relations recorded in Comparative Toxicogenomics Database
This database curates links between chemicals and genes. Its gene-to-gene pairs are inferred by rule, often only because both genes are linked to the same chemical, so the cited papers may not show a direct effect.

HERPUD1 has its expression controlled by NOG [PMID 27188386]; TGFB1 [PMID 30165855]; TP53 [PMID 15016801].
HERPUD1 is affected by (-)-epigallocatechin 3-gallate [PMID 16084531]; 1-naphthyl isothiocyanate [PMID 27344345]; 14-Deoxy-11,12-didehydroandrographolide [PMID 22101062]; 17beta-estradiol [PMID 20106945, 30165855, 32145629]; 2,3,7,8-tetrachlorodibenzodioxine [PMID 21570461, 22298810, 22574217]; 3,3',5,5'-tetrabromobisphenol A [PMID 25424538]; 4-hydroxyphenyl retinamide [PMID 15958647]; 5-fluorouracil; Copper [PMID 20971185, 25167922]; Delta(9)-tetrahydrocannabinol [PMID 16616335, 18454173, 21542829, 26504004, 29691375]; Didecyldimethylammonium [PMID 32763356]; L-BMAA [PMID 28634653, 29098664]; L-ascorbic acid [PMID 19197388]; L-serine [PMID 29098664]; Lactic Acid [PMID 30851411]; Licochalcone B [PMID 33647349]; N(alpha)-methyl-L-tryptophan [PMID 31054353]; N-acetyl-L-cysteine [PMID 16084531, 18723479]; N-methyl-4-phenylpyridinium [PMID 16026605, 24810058, 28801915]; Polystyrenes [PMID 25102311]; Silver [PMID 26014281, 26551752]; Zinc deficiency [PMID 18593933]; acrolein [PMID 18951912]; acrylamide [PMID 32763439]; aflatoxin B1 [PMID 19770486, 22100608, 27153756].
HERPUD1 is affected by amiodarone [PMID 19774075, 36586010]; antimycin A [PMID 33512557]; aristolochic acid A [PMID 33212167]; benzene [PMID 21843810]; benzo[a]pyrene [PMID 20106945, 21632981, 22316170, 26238291, 27901495, 32234424]; benzo[a]pyrene diol epoxide I [PMID 20382639]; bexarotene [PMID 17178900]; bilirubin IXalpha [PMID 20196124]; bisphenol A [PMID 21786754, 25181051, 25270620, 26982218, 29275510, 30352284 and 3 more]; boric acid [PMID 27587023]; butan-1-ol [PMID 29432896]; cadmium sulfate [PMID 12064557, 14676411, 21783983]; cannabidiol [PMID 21542829, 26504004, 27714895, 33244087]; carbamazepine [PMID 24752500, 25979313]; carbaryl [PMID 27829164]; chenodeoxycholic acid [PMID 32152650]; chloropicrin [PMID 26352163]; cisplatin [PMID 19561079]; cobalt dichloride [PMID 19376846]; copper(II) sulfate [PMID 19549813]; crocidolite asbestos [PMID 18687144]; cyclosporin A [PMID 19159671, 20106945, 21632981, 22147139, 23958496, 25224403 and 5 more]; deguelin [PMID 33512557]; deoxycholic acid [PMID 32152650]; diclofenac [PMID 24752500].
HERPUD1 is affected by dimethylarsinous acid [PMID 23487506]; dorsomorphin [PMID 27188386]; elesclomol [PMID 18723479]; fenpyroximate [PMID 33512557]; glycochenodeoxycholic acid [PMID 32152650]; glycocholic acid [PMID 32152650]; glycodeoxycholic acid [PMID 32152650]; iron dichloride [PMID 35984750]; menadione [PMID 20044591]; mercury dibromide [PMID 27188386]; methylmercury chloride [PMID 28001369]; methylparaben [PMID 31745603]; naphthoquinone [PMID 23811387]; nefazodone [PMID 24136188, 32152650]; organoselenium compound [PMID 25167922]; p-chloromercuribenzoic acid [PMID 27188386]; perfluorooctane-1-sulfonic acid [PMID 36864359]; phenobarbital [PMID 19159669, 23091169]; phenylmercury acetate [PMID 26272509, 27188386]; picoxystrobin [PMID 33512557]; progesterone [PMID 18037150]; pyrimidifen [PMID 33512557]; quercetin [PMID 21632981]; raloxifene hydrochloride [PMID 16497877]; sertraline [PMID 24865413].
HERPUD1 is affected by sodium arsenite [PMID 34032870, 36586010]; succimer [PMID 26378955]; sulindac [PMID 11093808]; sunitinib [PMID 31533062]; tebufenpyrad [PMID 33512557]; thalidomide [PMID 20525221]; thapsigargin [PMID 22378314, 27587023, 29453283]; thifluzamide [PMID 33512557]; tunicamycin [PMID 20196124, 22001960, 22378314, 29453283, 33545341, 36586010]; urethane [PMID 28818685]; valproic acid [PMID 17292431, 23179753, 24383497, 25979313, 26272509, 27188386 and 1 more].